Uracil phosphoribosyltransferase (upp, b2498, UniProt P0A8F0); also called UMP pyrophosphorylase, UPRTase

Organism: Escherichia coli K-12 MG1655
EC: 2.4.2.9
General function: Involved in nucleoside metabolic process
Specific function: Catalyzes the conversion of uracil and 5-phospho-alpha- D-ribose 1-diphosphate (PRPP) to UMP and diphosphate

Metabolites
Phosphoribosyl pyrophosphate; Pyrophosphate; Uracil; Uridine 5'-monophosphate

Gene Ontology
Function: catalytic activity; transferase activity; transferase activity, transferring glycosyl groups; transferase activity, transferring pentosyl groups; uracil phosphoribosyltransferase activity
Process: cellular aromatic compound metabolic process; cellular metabolic process; cellular nitrogen compound metabolic process; metabolic process; nitrogen compound metabolic process; nucleobase metabolic process; nucleobase, nucleoside and nucleotide metabolic process; nucleobase, nucleoside, nucleotide and nucleic acid metabolic process; nucleoside metabolic process; pyrimidine base metabolic process; uracil metabolic process; uracil salvage

References
PMID 1371255, PMID 9278503, PMID 16738553, PMID 8856065, PMID 9298646, PMID 10079076, PMID 9205837